ModE regulon
Bordetella bronchiseptica RB50, RegPrecise 3

Biological process: Molybdopterin biosynthesis
Effector: Molybdate
Regulator family: ModE
Regulator locus tag: BB3353
Regulog: ModE - Alcaligenaceae
Regulator type: Transcription factor
Regulation mode: repressor (activator)
Size: 3 genes in 1 operons
Method: comparative genomics reconstruction; positions are relative to the first gene's start codon

Regulated operons:
Operon modA-modB-modC
  Site: TTCGTTATATATTCCACTACATAACGCT at -95 (score 7.1)
  modA (BB0825): Molybdenum ABC transporter, periplasmic molybdenum-binding protein ModA (TC 3.A.1.8.1)
  modB (BB0824): Molybdenum transport system permease protein ModB (TC 3.A.1.8.1)
  modC (BB0823): Molybdenum transport ATP-binding protein ModC (TC 3.A.1.8.1)
